5-Phospho-DNA (cpd22158) in ModelSEED biochemistry

formula C5H7O9P2R2, charge -3; SMILES *OP(=O)([O-])O[C@H]1C[C@H](*)O[C@@H]1COP(=O)([O-])[O-]

Synonyms: a 5'-phospho-[DNA]

MetaCyc 5-Phospho-DNA

Formed in:
- ATP + 5-Dephospho-DNA <=> ADP + H+ + 5-Phospho-DNA (rxn20602, EC 2.7.1.78)
- H2O + a thymine glycol in DNA <=> H+ + 3-terminal-unsaturated-sugars + 5-Phospho-DNA + 5,6-dihydroxy-5-methyldihydropyrimidine-2,4(1H,3H)-dione (rxn57484)
Consumed in:
- ATP + 2 H+ + 5-Phospho-DNA <=> PPi + A-5-prime-PP-5-prime-DNA (rxn43517)